Actin
Signalling relations curated in SPIKE. Organism: Homo sapiens.

Family with members: ACTA1, ACTA2, ACTBL2, ACTC1, ACTG1, ACTG2
Member of: contractile ring (complex)
Upstream: CFL1 inhibits (-) Actin by physical interaction, acting on ACTC1 [Mannherz 2007, PMID 17196218]
Upstream: CFL2 inhibits (-) Actin by physical interaction, acting on ACTC1 [Kudryashov 2006, PMID 16530787] [Zhao 2008, PMID 18957424]
Upstream: CFL2 activates (+) Actin by physical interaction, acting on ACTC1 [Kudryashov 2006, PMID 16530787] [Zhao 2008, PMID 18957424]
Upstream: FLNA activates (+) Actin by physical interaction [Garcia 2006, PMID 17469336]
Upstream: PFNs activates (+) Actin by physical interaction [Schluter 1997, PMID 9409807]